Pathway figure: Upregulated HCV gene signature is enriched for interferon (IFN) pathway genes
Paper: The Blood Transcriptional Signature of Chronic Hepatitis C Virus Is Consistent with an Ongoing Interferon-Mediated Antiviral Response. Christopher R. Bolen, et al. J Interferon Cytokine Res. 2013 Jan;33(1):15-23. PMC3539252, F3
Candidate Homo sapiens genes, from OCR of the figure and alias matching: LY6E, RSAD2, IRF9, OAS3, MX2

Caption: The upregulated HCV gene signature is enriched for interferon (IFN) pathway genes. Ingenuity pathway analysis was used to find significantly enriched pathways and networks among the genes that were upregulated in chronic HCV infection. (a) The IFN pathway was found to be significantly enriched (P<0.0001), with several signature genes (shaded) occurring downstream of Jak-Stat signaling. (b) Many direct (solid arrow) and indirect (dashed arrow) interactions were identified among the signature genes (shaded), and others related to the IFN response.
